Pathway figure: Function and underlying mechanisms of sialylated IgG (s-IgG) in myeloid and B cells
Paper: Sialylated immunoglobulin G: a promising diagnostic and therapeutic strategy for autoimmune diseases. Danqi Li, et al. Theranostics. 2021;11(11):5430-5446. PMC8039950, F3
Possible Homo sapiens genes, matched automatically to the figure's text: E11S, ELL, BCR, CD22, TLR8, TLR9, TLR7, CSF1, IL33, CD40, CD80, CD86

Caption: The function and underlying mechanisms of sialylated IgG (s-IgG) in myeloid and B cells. A. Upon IL-33 secretion by myeloid cells after s-IgG binding to DC-SIGN/SIGN-R1 (1), basophils produce IL-4, thus upregulating inhibitory FcγRIIb on CSF1-independent effector macrophages and resulting in increased anti-inflammatory effects. Additionally, CDC and ADCC activity decreases due to the reduced affinity of s-IgG for C1q (2) and activating FcγRs (3), respectively, which lead to a reduced proinflammatory effect. B. s-IgG can bind to CD23 (4) and increase the expression of inhibitory FcγRIIb on B cells. S-IgGs can also bind to CD22 (5) in an Fc-dependent manner and induce inhibitory SHP-1 recruitment, which inhibits BCR and TLR signaling pathways in B cells, further inhibiting the NF-κB signaling pathway, downregulating the expression of MHC II, CD40, CD80, and CD86 molecules and decreasing the expression of IL-6. ADCC, antibody-dependent cellular cytotoxicity; NK cell, natural killer cell; MBL, mannose-binding lectin; CDC, complement-dependent cytotoxicity; DC-SIGN, dendritic cell-specific ICAM-3-grabbing nonintegrin; SIGN-R1, specific ICAM-3-grabbing nonintegrin-receptor 1; IL, interleukin; CSF1, colony-stimulating factor 1; CD, cluster of differentiation; BCR, B cell receptor; SHP-1, SH2 domain-containing phosphatase 1; PAMP, pathogen-associated molecular pattern; MHC, major histocompatibility complex; TLR, toll-like receptor; NF-κB, nuclear factor-κB.
